A compound

Properties
  Formula: C60H90N6O14
  Exact mass: 1118.6515
  Mol weight: 1119.3884

This compound is Emodepside.
KEGG compound C18390

Cross-references
  CAS: 155030-63-0
  PubChem: 124489064
  ChEBI: 78739
  PDB-CCD: 8I2[PDBj]
